enabled by CPX-302 Scer
Organism: Saccharomyces cerevisiae S288C
Type: Gene Ontology causal activity model

Other statements:
- CPX-302 (located in mitochondrial inner membrane) [direct assay: PMID 22628558]
- CPX-303 (located in mitochondrial membrane) [direct assay: PMID 22628558]

Gene products: CPX-302, CPX-303